MT-ATP6: pathway-derived functional interactions
Reactome functional interaction network. Organism: Homo sapiens.

- MT-ATP6 is functionally linked, without direction, to [same complex, shared input] AFG3L2.
- MT-ATP6 is functionally linked, without direction, to [same complex] ATP5F1A, ATP5F1B, ATP5F1C, ATP5F1D, ATP5F1E, ATP5MC1, ATP5MC2, ATP5MC3, ATP5ME, ATP5MF, ATP5MG, ATP5MJ, ATP5MK, ATP5PB, ATP5PD, ATP5PF, ATP5PO, DMAC2L, MT-ATP8.